One subsystem of OptFlux repository model iWV1314, a genome-scale metabolic model of an organism that the file does not name: 13 reactions and 10 genes.

1. Acetoacetyl-CoA synthase, EC 6.2.1.16
   ATP_C10H16N5O13P3 + coenzyme A_C21H36N7O16P3S + acetoacetate_C4H6O3 => AMP_C10H14N5O7P + acetoacetyl-CoA_C25H40N7O18P3S + diphosphate_H4O7P2  (cytosol)
   Genes: AO090005000672

2. 3-hydroxybutyryl-CoA dehydrogenase, EC 1.1.1.157
   NADP(+)_C21H28N7O17P3 + 3-hydroxybutyryl-CoA_C25H42N7O18P3S <=> NADPH_C21H30N7O17P3 + acetoacetyl-CoA_C25H40N7O18P3S  (mitochondria)
   Genes: AO090206000053

3. Acyl-CoA dehydrogenase, EC 1.3.99.2
   crotonoyl-CoA_C25H40N7O17P3S + FAD_C27H33N9O15P2 => FADH2_C27H35N9O15P2 + butyryl-CoA_C25H42N7O17P3S  (mitochondria)
   Genes: AO090005001248

4. Propanoyl CoA synthase, EC 6.2.1.17
   coenzyme A_C21H36N7O16P3S + ATP_C10H16N5O13P3 + propionate_C3H6O2 => diphosphate_H4O7P2 + propionyl-CoA_C24H40N7O17P3S + AMP_C10H14N5O7P  (mitochondria)
   Genes: AO090011000917

5. 1-aminocyclopropane-1-carboxylate synthase, EC 4.4.1.14
   S-adenosyl-L-methionine_C15H22N6O5S => 5'-S-methyl-5'-thioadenosine_C11H15N5O3S + 1-aminocyclopropanecarboxylate_C4H7NO2  (cytosol)

6. 1-aminocyclopropane-1-carboxylate deaminase, EC 3.5.99.7
   H2O_H2O + 1-aminocyclopropanecarboxylate_C4H7NO2 => NH3_H3N + 2-oxobutanoate_C4H6O3  (cytosol)
   Genes: AO090701000360

7. Acetoacetyl-CoA synthase, EC 6.2.1.16
   ATP_C10H16N5O13P3 + coenzyme A_C21H36N7O16P3S + acetoacetate_C4H6O3 => AMP_C10H14N5O7P + acetoacetyl-CoA_C25H40N7O18P3S + diphosphate_H4O7P2  (cytosol)
   Genes: AO090001000376

8. Propionyl-CoA carboxylase, EC 6.4.1.3
   propionyl-CoA_C24H40N7O17P3S + ATP_C10H16N5O13P3 + HCO3_CH2O3 => phosphate_H3O4P + (S)-methylmalonyl-CoA_C25H40N7O19P3S + ADP_C10H15N5O10P2  (cytosol)

9. Methylmalonyl-CoA decarboxylase, EC 4.1.1.41
   (S)-methylmalonyl-CoA_C25H40N7O19P3S => propionyl-CoA_C24H40N7O17P3S + CO2_CO2  (cytosol)
   Genes: AO090701000665

10. Methylcitrate synthase, EC 2.3.3.5
   oxaloacetate_C4H4O5 + H2O_H2O + propionyl-CoA_C24H40N7O17P3S => coenzyme A_C21H36N7O16P3S + 2-methylcitrate_C7H10O7  (peroxisome)
   Genes: AO090009000568

11. Methylcitrate dehydratase, EC 4.2.1.79
   2-methylcitrate_C7H10O7 <=> (Z)-but-2-ene-1,2,3-tricarboxylate_C7H8O6 + H2O_H2O  (peroxisome)
   Genes: AO090010000155

12. Methylisocitrate dehydratase, EC 4.2.1.99
   (Z)-but-2-ene-1,2,3-tricarboxylate_C7H8O6 + H2O_H2O <=> (2S,3R)-3-hydroxybutane-1,2,3-tricarboxylate_C7H10O7  (peroxisome)

13. Methylisocitrate lyase, EC 4.1.3.30
   (2S,3R)-3-hydroxybutane-1,2,3-tricarboxylate_C7H10O7 <=> succinate_C4H6O4 + pyruvate_C3H4O3  (peroxisome)
   Genes: AO090120000179

Genes: AO090005000672, AO090206000053, AO090005001248, AO090011000917, AO090701000665, AO090009000568, AO090701000360, AO090010000155, AO090001000376, AO090120000179

Subsystem: Propanoate and butanoate metabolism